Complex: Polycomb repressive complex 1, RING1-PCGF4-CBX8-PHC3 variant
Organism: Homo sapiens
Complex Portal accession: CPX-7518
Also called: RING1A-PCGF2-CBX8-PHC3 complex; cPRC1.4 complex; Canonical PRC1 complex

E3 ubiquitin-protein ligase that acts as a transcriptional repressor by mediating the monoubiquitination of Lys-119 of histone H2A, compacting chromatin, stalling RNA polymerase II and transcriptionally silencing genes. CBX8 appears to be active during mitosis and interacts with the phosphatidylinositol 3,4,5-trisphosphate 3-phosphatase and dual-specificity protein phosphatase PTEN (P60484).

Properties: The RING1 and PCGF component associate through extensive contacts between partially hydrophilic surfaces of their RING fingers, forming a heterodimeric RING ubiquitin ligase. The Ub-like motif in RING1 binds the CBX protein. Ub-like motifs of PCGF2/4 proteins bind PHC family members. PRC1 aggregates may form in a cooperativity-driven, hierarchical manner, for example through heterodimerization of RING1-RING2. MBT domain (IPR004092) proteins are often found associated with these complexes.

Gene Ontology: heterochromatin formation (GO:0031507); chromatin (GO:0000785); PRC1 complex (GO:0035102); negative regulation of DNA-templated transcription (GO:0045892); histone ubiquitin ligase activity (H2A-K119 specific) (GO:0140862)

Components:
- BMI1 (Polycomb complex protein BMI-1, UniProt P35226)
- RING1 (E3 ubiquitin-protein ligase RING1, UniProt Q06587)
- PHC3 (Polyhomeotic-like protein 3, UniProt Q8NDX5)
- CBX8 (Chromobox protein homolog 8, UniProt Q9HC52)

EC: 2.3.2.27
Evidence: biological system reconstruction evidence based on inference from background scientific knowledge used in manual assertion (ECO:0005547)
References: PMID 34680880, PMID 33202645, PMID 34592789, PMID 28087428, PMID 34009336